Reaction: Ala-Pro (CHEBI:73393) + water (CHEBI:15377) => L-alanine (CHEBI:16977) + L-proline (CHEBI:17203)

Mechanism proposal 1 (rating 3 of 3): A zinc-activated water molecule is deprotonated by glutamate, and then carries out a nucleophilic attack on the substrate. A tyrosine residue stabilises the transition state.
Step 1. 
References: (PMID:2261483); (PMID:1319561); (PMID:7674922); (PMID:11078883); (PMID:20202938)

Catalytic residues:
- His141 (His92 in PDB 1ast chain A, CATH 3.40.390.10): metal ligand
- His151 (His102 in PDB 1ast chain A, CATH 3.40.390.10): metal ligand
- His145 (His96 in PDB 1ast chain A, CATH 3.40.390.10): metal ligand
- Tyr198 (Tyr149 in PDB 1ast chain A, CATH 3.40.390.10): transition state stabiliser
- Glu142 (Glu93 in PDB 1ast chain A, CATH 3.40.390.10): proton shuttle (general acid/base)

The enzyme is astacin (EC 3.4.24.21), M-CSA entry 403. Reference protein:  (P07584) of Astacus astacus (Noble crayfish) (Astacus fluviatilis).
Astacin, a digestive zinc-endopeptidase from the crayfish Astacus astacus, is the prototype for the 'astacin family', which includes mammalian metallo-endopeptidases and developmentally regulated proteins of human, fruit fly, frog and sea urchin, and also for the 'metzincin superfamily'. This protease prefers to cleave in front of small aliphatic residues (P1'). The presence of Lys or Arg in the P1 and P2 position yields high-turnover substrates. In the P3 position the enzyme prefers Pro > Val > Leu > Ala > Gly.
